# obatoclax
Type: synthetic organic

Targets:
- BCL2 apoptosis regulator [BCL2] (antagonist; pKi 6.0; human; PMID 29407973)
- Bcl-2-like 1 [BCL2L1] (antagonist; pKi 5.3; human; PMID 29407973)
- MCL1 apoptosis regulator, BCL2 family member [MCL1] (antagonist; pKi 5.5; human; PMID 29407973)